Mir103-2: innate immunity interactions
Curated in InnateDB. Organism: Mus musculus.

CAV1 interacts with Mir103-2 (transcriptional regulation; Mir103-2 rna, CAV1 rna). enzymatic study, epithelial cell, embryonic kidney cell line, PMID 21654750
Cav1 interacts with Mir103-2 (transcriptional regulation; Mir103-2 rna). enzymatic study, epithelial cell, embryonic kidney cell line, PMID 21654750